EC 3.8.1.10: 2-haloacid dehalogenase (configuration-inverting)

Reaction catalysed:
- an (S)-2-haloacid + H2O = a (2R)-2-hydroxycarboxylate + a halide anion + H(+)
- an (R)-2-haloacid + H2O = a (2S)-2-hydroxycarboxylate + a halide anion + H(+)
Other names: 2-haloalkanoic acid dehalogenase; 2-haloalkanoid acid halidohydrolase; DL-2-haloacid dehalogenase; DL-2-haloacid dehalogenase (inversion of configuration); DL-2-haloacid halidohydrolase (inversion of configuration); DL-DEXi
Comments:
- Dehalogenates both (S)- and (R)-2-haloalkanoic acids to the corresponding (R)- and (S)-hydroxyalkanoic acids, respectively, with inversion of configuration at C-2.
- The enzyme from Pseudomonas sp. 113 acts on 2-haloalkanoic acids whose carbon chain lengths are five or less (see also EC 3.8.1.2, EC 3.8.1.9 and EC 3.8.1.11).
Class: Hydrolases (EC 3.-.-.-) > Acting on halide bonds (EC 3.8.-.-) > In C-halide compounds (EC 3.8.1.-)
Rhea reactions: an (S)-2-haloacid + H2O = a (2R)-2-hydroxycarboxylate + a halide anion + H(+) (RHEA:11192); an (R)-2-haloacid + H2O = a (2S)-2-hydroxycarboxylate + a halide anion + H(+) (RHEA:22188)

Swiss-Prot proteins (2 in 2 organisms):
- Alcaligenes xylosoxydans xylosoxydans (Achromobacter xylosoxidans): dhlC (Q59168)
- Pseudomonas sp. (strain 113): O06652
